RHEA:13541: Hydrolases; Acting on sulfur-sulfur bonds; Acting on sulfur-sulfur bonds

Enzyme classification: EC 3.12.1.2, Hydrolases; Acting on sulfur-sulfur bonds; Acting on sulfur-sulfur bonds
Equation: tetrathionate + H2O = sulfur + thiosulfate + sulfate + H(+)
Left side:
- tetrathionate [tetrathionate(2−)]: CHEBI:15226; formula O6S4, charge -2; SMILES O=S(=O)([O-])SSS(=O)(=O)[O-]
- H2O [water]: CHEBI:15377; formula H2O, charge 0; SMILES O
Right side:
- sulfur [sulfur atom]: CHEBI:26833; formula S, charge 0; SMILES [S]
- thiosulfate [trioxidosulfanidosulfate(1−)]: CHEBI:33542; formula HO3S2, charge -1; SMILES O=S(=O)([O-])S
- sulfate: CHEBI:16189; formula O4S, charge -2; SMILES O=S(=O)([O-])[O-]
- H(+) [hydron]: CHEBI:15378; formula H, charge 1; SMILES [H+]
Reaction SMILES (left to right): O=S(=O)([O-])SSS(=O)(=O)[O-].[H]O[H]>>S.[H]SS(=O)(=O)[O-].O=S(=O)([O-])[O-].[H+]
Status: approved, chemically balanced.
Cross-references: MetaCyc RXN-10852
Comment: Multi-step reaction: RHEA:87287 + RHEA:87291

Enzymes curated in Swiss-Prot (2 proteins, 2 organisms):
- Acidianus ambivalens (Desulfurolobus ambivalens): tth1, Tetrathionate hydrolase (G8YXZ9; experimental; PMID:21747790)
- Acidithiobacillus ferrooxidans (strain ATCC 23270 / DSM 14882 / CIP 104768 / NCIMB 8455) (Ferrobacillus ferrooxidans (strain ATCC 23270)): tth, Tetrathionate hydrolase (B7J3C9; experimental; PMID:17904676, PMID:25144400)

Literature: PMID:14717695, PMID:21747790, PMID:17904676
